A lipid-related gene of Homo sapiens (LIPID MAPS Proteome Database).

Summary: The protein encoded by this gene is a nuclear transcription factor which binds DNA as a homodimer. The encoded protein controls the expression of several genes, including hepatocyte nuclear factor 1 alpha, a transcription factor which regulates the expression of several hepatic genes. This gene may play a role in development of the liver, kidney, and intestines. Mutations in this gene have been associated with monogenic autosomal dominant non-insulin-dependent diabetes mellitus type I. Alternative splicing of this gene results in multiple transcript variants encoding several different isoforms. [provided by RefSeq, Apr 2012]
Disease: Diabetes mellitus, non-insulin-dependent (NIDDM) [MIM
Disease: Maturity-onset diabetes of the young 1 (MODY1) [MIM
Function: Transcriptionally controlled transcription factor. Binds to DNA sites required for the transcription of alpha 1- antitrypsin, apolipoprotein CIII, transthyretin genes and HNF1- alpha. May be essential for development of the liver, kidney and intestine.
Ptm: Acetylation at Lys-458 lowers transcriptional activation by about two-fold.
Ptm: Phosphorylated on tyrosine residue(s); phosphorylation is important for its DNA-binding activity. Phosphorylation may directly or indirectly play a regulatory role in the subnuclear distribution. Phosphorylation at Ser-313 by AMPK reduces the ability to form homodimers and bind DNA. {ECO
Similarity: Belongs to the nuclear hormone receptor family. NR2 subfamily.
Similarity: Contains 1 nuclear receptor DNA-binding domain.
Subcellular Location: Nucleus.
Subunit: Homodimerization is required for HNF4-alpha to bind to its recognition site. Interacts with PER2.
KEGG pathways: AMPK signaling pathway; Maturity onset diabetes of the young
GO function: DNA binding (IDA); fatty acid binding (IDA); ligand-activated sequence-specific DNA binding RNA polymerase II transcription factor activity (IEA); protein homodimerization activity (IDA); receptor binding (IDA); RNA polymerase II activating transcription factor binding (ISS); RNA polymerase II core promoter proximal region sequence-specific DNA binding transcription factor activity involved in positive regulation of transcription (ISS); RNA polymerase II core promoter sequence-specific DNA binding (IEA); RNA polymerase II distal enhancer sequence-specific DNA binding transcription factor activity (IEA); sequence-specific DNA binding transcription factor activity (IDA); steroid hormone receptor activity (IEA); transcription regulatory region DNA binding (IDA); zinc ion binding (IEA)
GO process: blood coagulation (IDA); endocrine pancreas development (TAS); gene expression (TAS); glucose homeostasis (ISS); lipid homeostasis (IMP); lipid metabolic process (IEA); negative regulation of cell growth (IMP); negative regulation of cell proliferation (IMP); ornithine metabolic process (IMP); phospholipid homeostasis (ISS); positive regulation of cholesterol homeostasis (ISS); positive regulation of transcription, DNA-templated (IDA); positive regulation of transcription from RNA polymerase II promoter (IMP); regulation of gastrulation (IEA); regulation of growth hormone receptor signaling pathway (NAS); regulation of insulin secretion (ISS); regulation of lipid metabolic process (IDA); regulation of transcription from RNA polymerase II promoter (IDA); response to glucose (ISS); sex differentiation (IEA); signal transduction involved in regulation of gene expression (IEA); SMAD protein signal transduction (IEA); transcription initiation from RNA polymerase II promoter (TAS); triglyceride homeostasis (ISS); xenobiotic metabolic process (IMP)
GO component: cytoplasm (IDA); nucleoplasm (TAS); nucleus (IDA)
Domains: Nuclear hormone receptor, ligand-binding; Nuclear hormone receptor, ligand-binding, core; Steroid hormone receptor; Transcription factor COUP; Zinc finger, NHR/GATA-type; Zinc finger, nuclear hormone receptor-type

Together, these records describe HNF4A, hepatocyte nuclear factor 4, alpha (Homo sapiens).